Organism: Homo sapiens

Complexes listed under this subunit:
- AldosteroneCorticosterone_byCYP11B2: [this subunit] x12 [CellChatDB, CellPhoneDB, PDB; PDB:7m8i, PDB:4zgx, PDB:7m8v, PDB:6xz9, PDB:4fdh, PDB:4dvq, PDB:6xz8]

Subunit: CYP11B2